Izumo1r (MGI:MGI:1929185)
Organism: Mus musculus
Type: Gene Ontology causal activity model

Other statements:
- Izumo1r (located in membrane) [author statement supported by traceable reference: PMID 11111049]